Organism: Mus musculus
Source: iPTMnet
Note: the organism is that of the substrates

Substrates (phosphorylation sites) (1):
- Tsks (testis-specific serine kinase substrate): S281 (UniProt); PMID 18533145

Enzyme: TSSK1
